A compound

## Properties
- Formula: C19H22O6
- Exact mass: 346.1416
- Mol weight: 346.37

## Classification
- Phytochemical compounds > Terpenoids > Diterpenoids (C20) > Others

The compound described above: Hallactone A
KEGG compound C09104

## Cross-references
- CAS: 41787-72-8
- PubChem: 11296
- KNApSAcK: C00000276
- NIKKAJI: J2.768.608G
